Organism: Homo sapiens

Regulation collected from pathway and interaction resources:
- PPARA (Peroxisome proliferator-activated receptor alpha) induces transcription of [this gene product] [ExTRI, NTNU.Curated; PMID 10860554]
- RARA (Retinoic acid receptor alpha) represses transcription of [this gene product] [ExTRI, NTNU.Curated; PMID 11162441]
- Binding partners, no direction known: ABL1 [DOMINO, SPIKE; PMID 17474147]; FYN [DOMINO, SPIKE; PMID 17474147]; NCK1 [DOMINO, SPIKE; PMID 17474147]; SRC [DOMINO, SPIKE; PMID 17474147]

Intercellular roles and location: intracellular, receptor, transmembrane

Target: CYP4F2
Identifier: P78329
Protein name: Cytochrome P450 4F2